Haecon_GEMv05: Artificial reactions
Organism: Haemonchus contortus
18 reactions.

reaction | equation | compartment | EC | gene rule | PMID
MAR09725 | NADP+ [cytosol] + NADPH [nucleus] <-> NADP+ [nucleus] + NADPH [cytosol] | several | - | - | -
MAR00023 | 11-cis-retinol [cytosol] + 18-hydroxy-all-trans-retinoate [cytosol] + 18-hydroxy-all-trans-retinoate [endoplasmic reticulum] + 4-hydroxyvitamin A1 [cytosol] + 4-hydroxyvitamin A1 [endoplasmic reticulum] + 4-OH-13-cis-retinal [cytosol] + 4-OH-13-cis-retinal [endoplasmic reticulum] + 4-OH-retinal [cytosol] + 4-OH-retinal [endoplasmic reticulum] + 4-oxo-13-cis-retinoate [endoplasmic reticulum] + 4-oxo-9-cis-retinal [cytosol] + 4-oxo-9-cis-retinal [endoplasmic reticulum] + 4-oxo-9-cis-retinoyl-beta-glucuronide [cytosol] + 4-oxo-9-cis-retinoyl-beta-glucuronide [endoplasmic reticulum] + 4-oxo-all-trans-retinoate [cytosol] + 4-oxo-all-trans-retinoate [endoplasmic reticulum] + 4-oxoretinol [cytosol] + 5,8-epoxy-13-cis-retinoate [cytosol] + 9-cis-retinol [cytosol] + N-retinylidene-N-retinylethanolamine [cytosol] -> vitamin A derivatives [cytosol] | several | - | - | -
MAR00022 | [protein]-N6-(lipoyl)lysine [cytosol] + biotin [cytosol] + CoA [cytosol] + cobamide-coenzyme [mitochondria] + cytochrome-C [mitochondria] + FADH2 [cytosol] + L-carnitine [cytosol] + NADH [cytosol] + NADPH [cytosol] + riboflavin [cytosol] + tetrahydrobiopterin [cytosol] + THF [cytosol] + ubiquinol [mitochondria] + 0.1 vitamin A derivatives [cytosol] + 0.1 vitamin D derivatives [cytosol] + 0.1 vitamin E derivatives [cytosol] -> cofactors and vitamins [cytosol] | several | - | - | -
MAR00021 | alanine [cytosol] + arginine [cytosol] + asparagine [cytosol] + aspartate [cytosol] + cholesterol [cytosol] + cholesterol-ester pool [endoplasmic reticulum] + CL pool [cytosol] + cysteine [cytosol] + DNA [nucleus] + DNA-5-methylcytosine [nucleus] + glutamate [cytosol] + glutamine [cytosol] + glycine [cytosol] + histidine [cytosol] + isoleucine [cytosol] + leucine [cytosol] + lipid droplet [cytosol] + lysine [cytosol] + methionine [cytosol] + phenylalanine [cytosol] + phosphatidate-LD-TAG pool [cytosol] + PI pool [cytosol] + proline [cytosol] + RNA [cytosol] + serine [cytosol] + SM pool [cytosol] + threonine [cytosol] + tryptophan [cytosol] + tyrosine [cytosol] + valine [cytosol] + glycogen [cytosol] + cofactors and vitamins [cytosol] -> biomass [cytosol] | several | - | - | -
HMR Biomass Renal Cancer Reaction | 0.0031466 1,2-diacylglycerol-LD-TAG pool [cytosol] + 0.0012642 2-lysolecithin pool [cytosol] + 0.11871 alanine [cytosol] + 0.0009274 arginine [cytosol] + 0.012056 asparagine [cytosol] + 0.69277 aspartate [cytosol] + 0.0082708 cholesterol [cytosol] + 0.0065713 cholesterol-ester pool [endoplasmic reticulum] + 0.00057356 CL pool [cytosol] + 0.0012056 cysteine [cytosol] + 0.007581 DNA [nucleus] + 0.16786 glutamate [cytosol] + 0.19104 glutamine [cytosol] + 0.13911 glycine [cytosol] + 0.028749 histidine [cytosol] + 0.0037096 isoleucine [cytosol] + 0.011129 leucine [cytosol] + 0.009274 lysine [cytosol] + 0.0018548 methionine [cytosol] + 0.017171 PC-LD pool [cytosol] + 0.020051 PE-LD pool [cytosol] + 0.0037096 phenylalanine [cytosol] + 0.016414 phosphatidate-LD-TAG pool [cytosol] + 0.0030972 PI pool [cytosol] + 0.017992 proline [cytosol] + 0.005891 PS-LD pool [cytosol] + 0.0308145 RNA [cytosol] + 0.037096 serine [cytosol] + 0.0024143 SM pool [cytosol] + 0.027482 TAG-LD pool [cytosol] + 0.020403 threonine [cytosol] + 0.0009274 tryptophan [cytosol] + 0.0055644 tyrosine [cytosol] + 0.012056 valine [cytosol] + 0.26551 glycogen [cytosol] + 0.001 cofactors and vitamins [cytosol] + 0.0038601 1-acylglycerol-3P pool [cytosol] -> biomass [cytosol] | several | 2.5.1.18 | - | - Closed in the default model.
MAR00033 | 24-oxo-1alpha,23,25-trihydroxyvitamin D3 [cytosol] + 24-oxo-1alpha,23,25-trihydroxyvitamin D3 [mitochondria] + 25-hydroxyvitamin D3-26,23-lactone [cytosol] + 25-hydroxyvitamin D3-26,23-lactone [mitochondria] -> vitamin D derivatives [cytosol] | several | - | - | -
MAR00034 | 3-carboxy-alpha-chromanol + gamma-CEHC-glucuronide -> vitamin E derivatives | cytosol | - | - | -
MAR00035 | (1aalpha,2beta,3alpha,11calpha)-1a,2,3,11c-tetrahydro-6,11-dimethylbenzo[6,7]phenanthro[3,4-b]oxirene-2,3-diol [cytosol] + (1R)-hydroxy-(2R)-glutathionyl-1,2-dihydronaphthalene [cytosol] + (1S)-hydroxy-(2S)-glutathionyl-1,2-dihydronaphthalene [cytosol] + 1,2-dihydroxy-3,4-epoxy-1,2,3,4-tetrahydronaphthalene [cytosol] + 1,2-naphthoquinone [cytosol] + 1,4-naphthoquinone [cytosol] + 1-naphthylamine [cytosol] + 1-nitro-5,6-dihydroxy-dihydronaphthalene [cytosol] + 1-nitro-5-glutathionyl-6-hydroxy-5,6-dihydronaphthalene [cytosol] + 1-nitro-5-hydroxy-6-glutathionyl-5,6-dihydronaphthalene [cytosol] + 1-nitro-7-glutathionyl-8-hydroxy-7,8-dihydronaphthalene [cytosol] + 1-nitro-7-hydroxy-8-glutathionyl-7,8-dihydronaphthalene [cytosol] + 2,2-dichloro-1,1-ethanediol [cytosol] + 2,3-dihydro-2-S-glutathionyl-3-hydroxy bromobenzene [cytosol] + 2-bromophenol [cytosol] + 3,4-dihydro-3-hydroxy-4-S-glutathionyl bromobenzene [cytosol] + 3-succinoylpyridine [cytosol] + 4-(methylnitrosamino)-1-(1-oxido-3-pyridinyl)-1-butanone [cytosol] + 4-(methylnitrosamino)-1-(3-pyridyl)-1-butanol glucuronide [cytosol] + 4-(methylnitrosamino)-1-(3-pyridyl-N-oxide)-1-butanol [cytosol] + 4,5-dihydro-4-hydroxy-5-S-glutathionyl-benzo[a]pyrene [cytosol] + 4-bromo-3,5-cyclohexadiene-1,2-dione [cytosol] + 6-[2,3-dihydroxy-1-(hydroxymethyl)propyl]-1,2-dihydro-7-hydroxy-9-methoxy-cyclopenta[c][1]benzopyran-3,4-dione [cytosol] + 7,8-dihydro-7-hydroxy-8-S-glutathionyl-benzo[a]pyrene [cytosol] + 7-hydroxymethyl-12-methylbenz[a]anthracene sulfate [cytosol] + 9-hydroxybenzo[a]pyrene-4,5-oxide [cytosol] + aflatoxin B1-endo-8,9-epoxide [cytosol] + aflatoxin B1-exo-8,9-epoxide-GSH [cytosol] + aflatoxin M1-8,9-epoxide [cytosol] + aflatoxin Q1 [cytosol] + benzo[a]pyrene-7,8-dihydrodiol-9,10-oxide [cytosol] + dichloroacetate [cytosol] + gamma-hydroxy-3-pyridinebutanoate [cytosol] + 2 hydrobromic acid [cytosol] + hydrochloride [cytosol] + nitrogen [cytosol] + NNAL-N-glucuronide [cytosol] + N-nitrosomethanamine [cytosol] + S-(1,2-dichlorovinyl)glutathione [cytosol] + S-(2,2-dichloro-1-hydroxy)ethyl glutathione [cytosol] + S-(2-hydroxyethyl)glutathione [cytosol] + trans-5,6-dihydro-5,6-dihydroxy-7,12-dimethylbenz[a]anthracene [cytosol] + trichloroethanol glucuronide [cytosol] -> xenobiotics [extracellular] | several | - | - | -
MAR00036 | (11R)-HPETE [cytosol] + (13E)-11alpha-hydroxy-9,15-dioxoprost-13-enoate [cytosol] + (13E)-tetranor-16-carboxy-LTE4 [peroxisome] + (18R)-HEPE [cytosol] + 10,11-dihydro-12R-hydroxy-LTC4 [cytosol] + 10,11-dihydro-12R-hydroxy-LTC4 [mitochondria] + 10,11-dihydro-12R-hydroxy-LTC4 [peroxisome] + 10-HETE [cytosol] + 10-HETE [endoplasmic reticulum] + 10-hydroxy-octadec-(12Z)-enoate-9-beta-D-glucuronide [cytosol] + 10-hydroxy-octadec-(12Z)-enoate-9-beta-D-glucuronide [endoplasmic reticulum] + 11,12,15-THETA [cytosol] + 11,12-DHET [cytosol] + 11,12-dihydroxy-(5E,7E,9E,14Z)-eicosatetraenoate [cytosol] + 11,14,15-THETA [cytosol] + 11,15-cyclo-8,12,14-trihydroxy-(5Z,9E)-eicosadienoic acid [cytosol] + 11beta-hydroxyandrost-4-ene-3,17-dione [cytosol] + 11beta-hydroxyandrost-4-ene-3,17-dione [mitochondria] + 11beta-hydroxyandrost-4-ene-3,17-dione [endoplasmic reticulum] + 11-dehydro-thromboxane B2 [cytosol] + 11-HETE [cytosol] + 11-HpODE [cytosol] + 11-trans-LTE4 [cytosol] + 12(R)-HPETE [cytosol] + 12(S)-HHT [cytosol] + 12,20-diHETE [cytosol] + 12,20-diHETE [endoplasmic reticulum] + 12,20-dioxo-LTB4 [cytosol] + 12-epi-LTB4 [cytosol] + 12-hetre [cytosol] + 12-hydroperoxyeicosatetraenoate-glyceryl-ester [cytosol] + 12-hydroxy-13-O-D-glucuronoside-octadec-(9Z)-enoate [cytosol] + 12-hydroxy-13-O-D-glucuronoside-octadec-(9Z)-enoate [endoplasmic reticulum] + 12-hydroxy-arachidonate [endoplasmic reticulum] + 12-O-D-glucuronoside-13-hydroxyoctadec-(9Z)-enoate [cytosol] + 12-O-D-glucuronoside-13-hydroxyoctadec-(9Z)-enoate [endoplasmic reticulum] + 12-oxo-10,11-dihydro-20-COOH-LTB4 [cytosol] + 12-oxo-10,11-dihydro-20-COOH-LTB4 [endoplasmic reticulum] + 12-oxo-c-LTB3 [endoplasmic reticulum] + 12-oxoETE [cytosol] + 13(S)-HODE [cytosol] + 13,14-dihydro-15-keto-PGD2 [cytosol] + 13,14-dihydro-lipoxin A4 [cytosol] + 13-cis-retinoyl-beta-D-glucuronide [endoplasmic reticulum] + 13-HETE [cytosol] + 14,15-DHET [cytosol] + 14,15-EET [endoplasmic reticulum] + 15(S)-HEPE [cytosol] + 15(S)-HETrE [cytosol] + 15-deoxy-delta-12,14-PGD2 [cytosol] + 15-deoxy-delta-12,14-PGJ2 [cytosol] + 15-deoxy-PGD2 [cytosol] + 15-epi-lipoxin A4 [cytosol] + 15-epi-lipoxin A4 [peroxisome] + 15-epi-lipoxin A4 [endoplasmic reticulum] + 15-epi-lipoxin A5 [cytosol] + 15-epi-lipoxin A5 [peroxisome] + 15-epi-lipoxin A5 [endoplasmic reticulum] + 15-epi-lipoxin B4 [cytosol] + 15-epi-lipoxin B4 [peroxisome] + 15-epi-lipoxin B4 [endoplasmic reticulum] + 15-epi-lipoxin B5 [cytosol] + 15-epi-lipoxin B5 [peroxisome] + 15-epi-lipoxin B5 [endoplasmic reticulum] + 15-keto-prostaglandin F2alpha [cytosol] + 15-oxo-prostaglandin E2-glyceryl ester [cytosol] + 16(R)-HETE [cytosol] + 16,18-oxo-18-CoA-dinor-LTE4 [peroxisome] + 17-HETE [cytosol] + 18-COOH-LTB4 [mitochondria] + 18-COOH-LTE4 [peroxisome] + 18-HETE [cytosol] + 18-hydroxy-arachidonate [endoplasmic reticulum] + 19(S)-HETE [cytosol] + 20-hydroxy-5S-HETE [cytosol] + 20-hydroxy-LTB5 [cytosol] + 20-hydroxy-LTB5 [endoplasmic reticulum] + 20-OH-hepoxilin A3 [cytosol] + 20-OH-hepoxilin A3 [endoplasmic reticulum] + 20-trihydroxy-LTB4 [cytosol] + 3(S),10(R)-OH-octadeca-6-trans-4,12-cis-trienoate [mitochondria] + 3(S),10(R)-OH-octadeca-6-trans-4,12-cis-trienoate [peroxisome] + 5(S),6(S)-epoxy-15(R)-HEPE [nucleus] + 5(S)-HEPE [peroxisome] + 5(S)-HpEPE [nucleus] + 5,12,18R-TriHEPE [cytosol] + 5,12,20-TriHETE [cytosol] + 5,12-dihydroxy-(6E)-LTB5 [cytosol] + 5,15-DiHETE [cytosol] + 5,6-DHET [cytosol] + 5,6-EET [endoplasmic reticulum] + 5,6-epoxy-(8Z)-tetradecenoic acid [cytosol] + 5-oxo-12(R)-hydroxy-eicosa-(8E,10E,14Z)-trienoyl-CoA [cytosol] + 5-oxo-12(R)-hydroxy-eicosa-(8E,10E,14Z)-trienoyl-CoA [endoplasmic reticulum] + 5-oxo-12(S)-hydroxy-eicosa-(8E,10E,14Z)-trienoyl-CoA [cytosol] + 5-oxo-12(S)-hydroxy-eicosa-(8E,10E,14Z)-trienoyl-CoA [endoplasmic reticulum] + 6,7-dihydro-12-epi-LTB4 [cytosol] + 6,7-dihydro-12-epi-LTB4 [mitochondria] + 6,7-dihydro-12-epi-LTB4 [peroxisome] + 6,7-dihydro-LTB4 [cytosol] + 6,7-dihydro-LTB4 [mitochondria] + 6,7-dihydro-LTB4 [peroxisome] + 6,7-dihydro-LTB4 [endoplasmic reticulum] + 6-oxo-prostaglandin E1 [cytosol] + 6-oxo-prostaglandin F1alpha [endoplasmic reticulum] + 6-trans-12-epi-LTB4 [cytosol] + 6-trans-12-epi-LTB4 [mitochondria] + 6-trans-12-epi-LTB4 [peroxisome] + 6-trans-LTB4 [cytosol] + 6-trans-LTB4 [mitochondria] + 6-trans-LTB4 [peroxisome] + 7-HETE [cytosol] + 8(S)-HETE [cytosol] + 8,9-DHET [cytosol] + 8,9-EET [endoplasmic reticulum] + 8,9-epoxy-(5Z)-tetradecenoic acid [cytosol] + 8-HETE [cytosol] + 9-HETE [cytosol] + hepoxilin A3-c [cytosol] + hepoxilin A3-c [peroxisome] + leukotriene D5 [cytosol] + lipoxin A4 [nucleus] + lipoxin A4 [peroxisome] + lipoxin A4 [endoplasmic reticulum] + lipoxin B4 [peroxisome] + lipoxin B4 [endoplasmic reticulum] + malonic-dialdehyde [cytosol] + N-acetyl-LTE4 [cytosol] + N-acetyl-LTE4 [nucleus] + omega-carboxy-trinor-LTB4 [mitochondria] + omega-carboxy-trinor-LTB4 [peroxisome] + prostaglandin E2 [endoplasmic reticulum] + prostaglandin E3 [nucleus] + prostaglandin H1 [endoplasmic reticulum] + prostaglandin J2 [endoplasmic reticulum] + prostaglandin-PGB2-glyceryl ester [cytosol] + prostaglandin-PGE2-1-glyceryl ester [cytosol] + prostaglandin-PGE2-3-glyceryl ester [cytosol] + S-(11-hydroxy-9-deoxy-delta12-PGD2)-glutathione [cytosol] + S-(11-OH-9-deoxy-delta9,12-PGD2)-glutathione [cytosol] + S-(PGA1)-glutathione [cytosol] + S-(PGA2)-glutathione [cytosol] + S-(PGJ2)-glutathione [cytosol] + trioxilin A3 [cytosol] + trioxilin A3 [peroxisome] + trioxilin A3 [endoplasmic reticulum] + trioxilin B3 [cytosol] -> arachidonate derivatives [extracellular] | several | - | - | -
MAR00037 | 16alpha-hydroxyestrone [cytosol] + 16alpha-hydroxyestrone [endoplasmic reticulum] + 19-hydroxytestosterone [endoplasmic reticulum] + 21-hydroxyallopregnanolone [cytosol] + 27alpha-hydroxy-7-dehydrocholesterol [cytosol] + 2-hydroxy-17beta-estradiol-1-S-glutathione [cytosol] + 2-hydroxy-17beta-estradiol-1-S-glutathione [mitochondria] + 2-hydroxy-17beta-estradiol-1-S-glutathione [peroxisome] + 2-hydroxy-17beta-estradiol-1-S-glutathione [endoplasmic reticulum] + 2-hydroxy-17beta-estradiol-4-S-glutathione [cytosol] + 2-hydroxy-17beta-estradiol-4-S-glutathione [mitochondria] + 2-hydroxy-17beta-estradiol-4-S-glutathione [peroxisome] + 2-hydroxy-17beta-estradiol-4-S-glutathione [endoplasmic reticulum] + 2-hydroxy-3-methoxy-17beta-estradiol [cytosol] + 2-hydroxy-3-methoxyestrone [cytosol] + 2-hydroxyestradiol-17beta [lysosome] + 2-hydroxyestradiol-17beta [endoplasmic reticulum] + 2-hydroxyestrone-1-S-glutathione [cytosol] + 2-hydroxyestrone-1-S-glutathione [mitochondria] + 2-hydroxyestrone-1-S-glutathione [peroxisome] + 2-hydroxyestrone-1-S-glutathione [endoplasmic reticulum] + 2-hydroxyestrone-4-S-glutathione [cytosol] + 2-hydroxyestrone-4-S-glutathione [mitochondria] + 2-hydroxyestrone-4-S-glutathione [peroxisome] + 2-hydroxyestrone-4-S-glutathione [endoplasmic reticulum] + 2-methoxyestradiol-17beta [cytosol] + 2-methoxyestrone [cytosol] + 2-methoxyestrone [endoplasmic reticulum] + 3alpha,7alpha,12alpha,25-tetrahydroxy-5beta-cholestane-24-one [endoplasmic reticulum] + 3-monoiodo-L-thyronine [endoplasmic reticulum] + 3-O-methyldopa [cytosol] + 4-(2-amino-3-hydroxyphenyl)-4-oxobutanoic acid-O-glucoside [cytosol] + 4-(methylnitrosamino)-1-(1-oxido-3-pyridinyl)-1-butanone [cytosol] + 4,6,7-trihydroxy-1,2,3,4-tetrahydroisoquinoline [cytosol] + 4,6-dihydroxyquinoline [cytosol] + 4,8-dihydroxyquinoline [cytosol] + 4-hydroxy-17beta-estradiol-2-S-glutathione [cytosol] + 4-hydroxy-17beta-estradiol-2-S-glutathione [mitochondria] + 4-hydroxy-17beta-estradiol-2-S-glutathione [peroxisome] + 4-hydroxy-17beta-estradiol-2-S-glutathione [endoplasmic reticulum] + 4-hydroxy-2-nonenal [cytosol] + 4-hydroxyestrone-2-S-glutathione [cytosol] + 4-hydroxyestrone-2-S-glutathione [mitochondria] + 4-hydroxyestrone-2-S-glutathione [peroxisome] + 4-hydroxyestrone-2-S-glutathione [endoplasmic reticulum] + 4-methoxy-17beta-estradiol [cytosol] + 4-methoxyestrone [cytosol] + allopregnanolone [cytosol] + estrone-2,3-semiquinone [endoplasmic reticulum] + estrone-3,4-semiquinone [endoplasmic reticulum] + methaneselenol [cytosol] -> steroids [extracellular] | several | - | - | -
Generic Human Biomass Reaction | 0.505626 alanine [cytosol] + 0.35926 arginine [cytosol] + 0.279425 asparagine [cytosol] + 0.352607 aspartate [cytosol] + 20.7045 ATP [cytosol] + 0.020401 cholesterol [cytosol] + 0.011658 CL pool [cytosol] + 0.039036 CTP [cytosol] + 0.046571 cysteine [cytosol] + 0.013183 dATP [nucleus] + 0.009442 dCTP [nucleus] + 0.009898 dGTP [nucleus] + 0.013091 dTTP [nucleus] + 0.275194 glucose-6-phosphate [cytosol] + 0.385872 glutamate [cytosol] + 0.325996 glutamine [cytosol] + 0.538891 glycine [cytosol] + 0.036117 GTP [cytosol] + 20.6508 H2O [cytosol] + 0.126406 histidine [cytosol] + 0.286078 isoleucine [cytosol] + 0.545544 leucine [cytosol] + 0.592114 lysine [cytosol] + 0.153018 methionine [cytosol] + 0.154463 PC-LD pool [cytosol] + 0.055374 PE-LD pool [cytosol] + 0.259466 phenylalanine [cytosol] + 0.023315 PI pool [cytosol] + 0.412484 proline [cytosol] + 0.005829 PS-LD pool [cytosol] + 0.392525 serine [cytosol] + 0.017486 SM pool [cytosol] + 0.31269 threonine [cytosol] + 0.013306 tryptophan [cytosol] + 0.159671 tyrosine [cytosol] + 0.053446 UTP [cytosol] + 0.352607 valine [cytosol] + 0.002914 PG-CL pool [cytosol] -> 20.6508 ADP [cytosol] + 20.6508 H+ [cytosol] + 20.6508 Pi [cytosol] + biomass [cytosol] | several | - | - | -
Biomass maintenance reaction without replication precursors | 0.50563 alanine + 0.35926 arginine + 0.27942 asparagine + 0.35261 aspartate + 20.7045 ATP + 0.020401 cholesterol + 0.011658 CL pool + 0.039036 CTP + 0.046571 cysteine + 0.27519 glucose-6-phosphate + 0.38587 glutamate + 0.326 glutamine + 0.53889 glycine + 0.036117 GTP + 20.6508 H2O + 0.12641 histidine + 0.28608 isoleucine + 0.54554 leucine + 0.59211 lysine + 0.15302 methionine + 0.15446 PC-LD pool + 0.055374 PE-LD pool + 0.25947 phenylalanine + 0.023315 PI pool + 0.41248 proline + 0.005829 PS-LD pool + 0.39253 serine + 0.017486 SM pool + 0.31269 threonine + 0.013306 tryptophan + 0.15967 tyrosine + 0.053446 UTP + 0.35261 valine + 0.002914 PG-CL pool -> 20.6508 ADP + 20.6508 H+ + 20.6508 Pi + biomass | cytosol | - | - | - Closed in the default model.
Biomass maintenance reaction without replication, transcription, and translation precursors | 20.7045 ATP + 0.020401 cholesterol + 0.011658 CL pool + 0.27519 glucose-6-phosphate + 20.6508 H2O + 0.15446 PC-LD pool + 0.055374 PE-LD pool + 0.023315 PI pool + 0.005829 PS-LD pool + 0.017486 SM pool + 0.002914 PG-CL pool -> 20.6508 ADP + 20.6508 H+ + 20.6508 Pi + biomass | cytosol | - | - | - Closed in the default model.
Protein pool for biomass reaction | 0.0721 glycyl-tRNA(gly) + 0.0801 L-alanyl-tRNA(ala) + 0.0512 L-arginyl-tRNA(arg) + 0.0375 L-asparaginyl-tRNA(asn) + 0.0556 L-aspartyl-tRNA(asp) + 0.0183 L-cysteinyl-tRNA(cys) + 0.0428 L-glutaminyl-tRNA(gln) + 0.0783 L-glutamyl-tRNA(glu) + 0.0228 L-histidyl-tRNA(his) + 0.0442 L-isoleucyl-tRNA(ile) + 0.0911 L-leucyl-tRNA(leu) + 0.0719 L-lysyl-tRNA(lys) + 0.0222 L-methionyl-tRNA(met) + 0.0368 L-phenylalanyl-tRNA(phe) + 0.051 L-prolyl-tRNA(pro) + 0.0661 L-seryl-tRNA(ser) + 0.0535 L-threonyl-tRNA(thr) + 0.0098 L-tryptophanyl-tRNA(trp) + 0.0281 L-tyrosyl-tRNA(tyr) + 0.0667 L-valyl-tRNA(val) -> 0.0801 tRNA(ala) + 0.0512 tRNA(arg) + 0.0375 tRNA(asn) + 0.0556 tRNA(asp) + 0.0183 tRNA(cys) + 0.0428 tRNA(gln) + 0.0783 tRNA(glu) + 0.0721 tRNA(gly) + 0.0228 tRNA(his) + 0.0442 tRNA(ile) + 0.0911 tRNA(leu) + 0.0719 tRNA(lys) + 0.0222 tRNA(met) + 0.0368 tRNA(phe) + 0.051 tRNA(pro) + 0.0661 tRNA(ser) + 0.0535 tRNA(thr) + 0.0098 tRNA(trp) + 0.0281 tRNA(tyr) + 0.0667 tRNA(val) + protein pool biomass | cytosol | - | - | -
Generic human cell biomass reaction | 45 ATP [cytosol] + 0.0267 DNA [nucleus] + 45 H2O [cytosol] + 0.1124 RNA [cytosol] + 0.4062 glycogen [cytosol] + 0.0012 cofactor pool biomass [cytosol] + 5.3375 protein pool biomass [cytosol] + 0.2212 lipid pool biomass [cytosol] + 0.4835 metabolite pool biomass [cytosol] -> 45 ADP [cytosol] + 45 H+ [cytosol] + 45 Pi [cytosol] + biomass [cytosol] | several | - | - | -
Lipid pool for biomass reaction | 0.1155 cholesterol + 0.0115 cholesterol-ester pool + 0.0205 CL pool + 0.5029 PC-LD pool + 0.1905 PE-LD pool + 0.0692 PI pool + 0.019 PS-LD pool + 0.0613 SM pool + 0.0096 PG-CL pool -> lipid pool biomass | cytosol | - | - | -
Small metabolite pool for biomass reaction | 0.0043 (S)-dihydroorotate + 0.0014 2,3-bisphospho-D-glycerate + 0.0022 3-phospho-D-glycerate + 0.0025 3-phosphoserine + 0.0002 acetyl-CoA + 0.0033 ADP + 0.0046 AKG + 0.0404 alanine + 0.0002 AMP + 0.0015 arginine + 0.0012 asparagine + 0.0865 aspartate + 0.0271 ATP + 0.0034 citrate + 0.0234 CoA + 0.0052 CTP + 0.0005 cysteine + 0.0001 dAMP + 0.0002 dCMP + 0.0094 DHAP + 0.0088 fructose-1,6-bisphosphate + 0.0006 fructose-6-phosphate + 0.0028 fumarate + 0.0008 D-glyceraldehyde 3-phosphate + 0.0002 GDP + 0.0039 glucose-6-phosphate + 0.3694 glutamate + 0.0998 glutamine + 0.0215 glycine + 0.0001 GMP + 0.0179 GSH + 0.0001 GSSG + 0.0039 GTP + 0.0024 histidine + 0.0002 isocitrate + 0.0102 isoleucine + 0.0102 leucine + 0.0029 lysine + 0.0081 malate + 0.0037 methionine + 0.0029 NAD+ + 0.0004 NADH + 0.0002 NADP+ + 0.0004 NADPH + 0.0049 phenylalanine + 0.0102 phenylpyruvate + 0.0071 proline + 0.034 pyruvate + 0.0002 ribose-5-phosphate + 0.0282 serine + 0.0388 threonine + 0.001 tryptophan + 0.0054 tyrosine + 0.0008 UDP + 0.0088 UDP-glucose + 0.0006 UDP-glucuronate + 0.052 UDP-N-acetylglucosamine + 0.0102 UTP + 0.0088 valine -> metabolite pool biomass | cytosol | - | - | -
Cofactors and vitamins pool for biomass reaction | 0.0345 11-cis-retinol [cytosol] + 0.0172 18-hydroxy-all-trans-retinoate [cytosol] + 0.0172 18-hydroxy-all-trans-retinoate [endoplasmic reticulum] + 0.0172 24-oxo-1alpha,23,25-trihydroxyvitamin D3 [cytosol] + 0.0172 24-oxo-1alpha,23,25-trihydroxyvitamin D3 [mitochondria] + 0.0172 25-hydroxyvitamin D3-26,23-lactone [cytosol] + 0.0172 25-hydroxyvitamin D3-26,23-lactone [mitochondria] + 0.0345 3-carboxy-alpha-chromanol [cytosol] + 0.0172 4-hydroxyvitamin A1 [cytosol] + 0.0172 4-hydroxyvitamin A1 [endoplasmic reticulum] + 0.0172 4-OH-13-cis-retinal [cytosol] + 0.0172 4-OH-13-cis-retinal [endoplasmic reticulum] + 0.0172 4-OH-retinal [cytosol] + 0.0172 4-OH-retinal [endoplasmic reticulum] + 0.0345 4-oxo-13-cis-retinoate [endoplasmic reticulum] + 0.0172 4-oxo-9-cis-retinal [cytosol] + 0.0172 4-oxo-9-cis-retinal [endoplasmic reticulum] + 0.0172 4-oxo-9-cis-retinoyl-beta-glucuronide [cytosol] + 0.0172 4-oxo-9-cis-retinoyl-beta-glucuronide [endoplasmic reticulum] + 0.0172 4-oxo-all-trans-retinoate [cytosol] + 0.0172 4-oxo-all-trans-retinoate [endoplasmic reticulum] + 0.0345 4-oxoretinol [cytosol] + 0.0345 5,8-epoxy-13-cis-retinoate [cytosol] + 0.0345 9-cis-retinol [cytosol] + 0.0345 biotin [cytosol] + 0.0345 cobamide-coenzyme [mitochondria] + 0.0345 FADH2 [cytosol] + 0.0345 gamma-CEHC-glucuronide [cytosol] + 0.0345 heme [mitochondria] + 0.0345 L-carnitine [cytosol] + 0.0345 lipoic acid [cytosol] + 0.0345 N-retinylidene-N-retinylethanolamine [cytosol] + 0.0345 pyridoxal-phosphate [cytosol] + 0.0345 riboflavin [cytosol] + 0.0345 tetrahydrobiopterin [cytosol] + 0.0345 THF [cytosol] + 0.0345 thiamin-PP [cytosol] + 0.0345 ubiquinol [mitochondria] -> cofactor pool biomass [cytosol] | several | - | - | -